DGKG
Type: protein
Organism: Homo sapiens
Identifier: P49619
Protein name: Diacylglycerol kinase gamma

Curated causal relations that act on it:
CREB5 (Cyclic AMP-responsive element-binding protein 5) increases the expression of DGKG by transcriptional regulation (indirect).
  Evidence (PMID 21132541; Homo sapiens, L8 cell): Our result verified CREB5 biological regulation module in the upstream of frontal cortex of HIVE-control patients (MAPKAPK3 activation; DGKG, LY96, TNFRSF11B inhibition) and downstream (ATP6V0E1, CFB, DGKG, MX1, TGFBR3 activation; LGALS3BP, RASGRP3, RDX, STAT1 inhibition),

CREB5 (Cyclic AMP-responsive element-binding protein 5) represses the expression of DGKG by transcriptional regulation (indirect).
  Evidence (PMID 21132541; Homo sapiens): Our result verified CREB5 biological regulation module in the upstream of frontal cortex of HIVE-control patients (MAPKAPK3 activation; DGKG, LY96, TNFRSF11B inhibition) and downstream (ATP6V0E1, CFB, DGKG, MX1, TGFBR3 activation; LGALS3BP, RASGRP3, RDX, STAT1 inhibition),